# CRP regulon

Organism: Vibrio vulnificus CMCP6
Source: CollecTF

Activated targets (1):
- VV1_0842: site AGTGCGCCAAATCACAGA at NC_004459.3:849918-849935, Beta-gal reporter assay, Consensus search, DNAse footprinting, EMSA, PMID 22307757

Regulator gene: Q7M7I9
